Curated chemical-gene interactions, Comparative Toxicogenomics Database
Organism: organism not stated

Effects on cell and tissue processes:
- THPO protein inhibits the reaction [[the compound results in increased abundance of Nitric Oxide] which results in increased apoptotic process], in Megakaryocytes, Cell Line (PMID 10828028)

Compound: S-Nitrosoglutathione (MeSH D026422)
